# RUNX transcription factor Lozenge
KEGG ortholog K20214
Symbol: LZ

Pathways
  MAPK signaling pathway - fly (map04013)

Functional classification
  KEGG Orthology (KO) > Brite Hierarchies > Protein families: genetic information processing > Transcription factors
  Transcription factors > Eukaryotic type > beta-Scaffold factors with minor groove contacts > Runt

Genes in model organisms
  Drosophila melanogaster (fruit fly): lz

References
  Daga A et al. Patterning of cells in the Drosophila eye by Lozenge, which shares homologous domains with AML1. Genes Dev 10:1194-205 (1996) PMID:8675007
